Organism: Bos taurus
Type: enzyme
General function: Energy production and conversion
Specific function: Cytochrome c oxidase is the component of the respiratory chain that catalyzes the reduction of oxygen to water. Subunits 1-3 form the functional core of the enzyme complex. Subunit 2 transfers the electrons from cytochrome c via its binuclear copper A center to the bimetallic center of the catalytic subunit 1.

## Associated metabolites
Copper; Heme

Protein: Cytochrome c oxidase subunit 2 (gene COX2, UniProt Q3L5W1, BMDBP00054)